Curated chemical-gene interactions, Comparative Toxicogenomics Database
Organism: Mus musculus

Interactions in context:
- the compound inhibits the reaction [Scopolamine results in increased activity of ACHE protein] (PMID 29133030)
- the compound inhibits the reaction [Scopolamine results in decreased activity of CHAT protein] (PMID 29133030)
- the compound inhibits the reaction [Scopolamine results in decreased expression of EGR1 protein] (PMID 29133030)
- the compound inhibits the reaction [Scopolamine results in decreased expression of FOS protein] (PMID 29133030)
- the compound inhibits the reaction [Scopolamine results in decreased expression of JUN protein] (PMID 29133030)

Effects on cell and tissue processes:
- the compound inhibits the reaction [Scopolamine results in decreased acetylcholine biosynthetic process], in Hippocampus (PMID 29133030)
- the compound inhibits the reaction [Scopolamine results in increased lipid catabolic process], in Hippocampus (PMID 29133030)
- the compound inhibits the reaction [Scopolamine results in decreased memory] (PMID 29133030)
- the compound inhibits the reaction [Scopolamine results in decreased superoxide dismutase activity], in Hippocampus (PMID 29133030)

Compound: protopanaxadiol (MeSH C062916)
